Sengupta2015 - Knowledge base model of human energy pool network (HEPNet) (BioModels BIOMD0000000579) (part 3 of 3)

Organism: Homo sapiens
Publication: PMID 26053019
Annotated as: GO:0006091

Sengupta2015 - Knowledge base model of human energy pool network (HEPNet)
This model is described in the article:
HEPNet: A Knowledge Base Model of Human Energy Pool Network for Predicting the Energy Availability Status of an Individual.
Sengupta A, Grover M, Chakraborty A, Saxena S.
PLoS ONE 2015; 10(6): e0127918
Abstract:
HEPNet is an electronic representation of metabolic reactions occurring within human cellular organization focusing on inflow and outflow of the energy currency ATP, GTP and other energy associated moieties. The backbone of HEPNet consists of primary bio-molecules such as carbohydrates, proteins and fats which ultimately constitute the chief source for the synthesis and obliteration of energy currencies in a cell. A series of biochemical pathways and reactions constituting the catabolism and anabolism of various metabolites are portrayed through cellular compartmentalization. The depicted pathways function synchronously toward an overarching goal of producing ATP and other energy associated moieties to bring into play a variety of cellular functions. HEPNet is manually curated with raw data from experiments and is also connected to KEGG and Reactome databases. This model has been validated by simulating it with physiological states like fasting, starvation, exercise and disease conditions like glycaemia, uremia and dihydrolipoamide dehydrogenase deficiency (DLDD). The results clearly indicate that ATP is the master regulator under different metabolic conditions and physiological states. The results also highlight that energy currencies play a minor role. However, the moiety creatine phosphate has a unique character, since it is a ready-made source of phosphoryl groups for the rapid synthesis of ATP from ADP. HEPNet provides a framework for further expanding the network diverse age groups of both the sexes, followed by the understanding of energetics in more complex metabolic pathways that are related to human disorders.

99. re163: C14 AcylCoA_cyt [default] + Carnitine_cyt [default] => C14car_ims [IMS] + CoA-SH [default]
   catalyst: Creatine [mit_outer_membrane]
   modifiers: C14 AcylCoA_cyt [default], Carnitine_cyt [default]
   rate = s134 * s126 * k1
   with k1 = 1 substance
100. re169: C22car_ims [mitochondria] => C22Acyl-CoA [mitochondria] + car_mat [mitochondria]
   catalyst: Creatine phosphate [mitochondria]
   modifier: C22car_ims [mitochondria]
   rate = s367 * k1
   with k1 = 1 substance
101. re170: C20car_ims [mitochondria] => C20Acyl-CoA [mitochondria] + car_mat [mitochondria]
   catalyst: Creatine phosphate [mitochondria]
   modifier: C20car_ims [mitochondria]
   rate = s371 * k1
   with k1 = 1 substance
102. re171: C18car_ims [mitochondria] => C18Acyl-CoA [mitochondria] + car_mat [mitochondria]
   catalyst: Creatine phosphate [mitochondria]
   modifier: C18car_ims [mitochondria]
   rate = s370 * k1
   with k1 = 1 substance
103. re172: C16car_ims [mitochondria] => C16Acyl-CoA [mitochondria] + car_mat [mitochondria]
   catalyst: Creatine phosphate [mitochondria]
   modifier: C16car_ims [mitochondria]
   rate = s369 * k1
   with k1 = 1 substance
104. re173: C14car_ims [mitochondria] => C14Acyl-CoA [mitochondria] + car_mat [mitochondria]
   catalyst: Creatine phosphate [mitochondria]
   modifier: C14car_ims [mitochondria]
   rate = s368 * k1
   with k1 = 1 substance
105. re43: G6P [default] + NADP+ [default] => 6PGDL [default] + NADPH [default]
   catalysts: G6PDehydrogenase [default], Mg2+ [default]
   modifier: G6P [default]
   rate = v1 * s234 / (k1 + s234)
   with v1 = 1 substance, k1 = 0.04 substance
106. re44: 6PGDL [default] + H2O [default] => 6PGluconate [default]
   catalysts: Lactonase [default], Mg2+ [default]
   modifier: 6PGDL [default]
   rate = v1 * s181 / (k1 + s181)
   with v1 = 1 substance, k1 = 18.2 substance
107. re45: 6PGluconate [default] + NADP+ [default] => D-Ribulose5P [default] + NAPDH [default] + H+ [default] + CO2 [default]
   catalyst: 6PGluconate dehydrogenase [default]
   modifier: 6PGluconate [default]
   rate = v1 * s182 / (k1 + s182)
   with v1 = 1 substance, k1 = 0.157 substance
108. re46: D-Ribulose5P [default] <=> Ribose5P [default]
   catalyst: Phosphopentose isomerase [default]
   modifier: D-Ribulose5P [default]
   rate = v1 * s183 / (k1 + s183)
   with v1 = 1 substance, k1 = 13.6 substance
109. re47: Ribose5P [default] <=> Xylulose5P [default]
   catalyst: Epimerase [default]
   modifier: Ribose5P [default]
   rate = v1 * s187 / (k1 + s187)
   with v1 = 1 substance, k1 = 140 substance
110. re48: G1P [default] + UDP [default] => UDP-Glucose [default] + PPi [default]
   catalyst: UDP Glucose Phosphorylase [default]
   modifier: G1P [default]
   rate = v1 * s195 / (k1 + s195)
   with v1 = 1 substance, k1 = 0.066 substance
111. re53: GA3P [default] + Sedoheptulase7P [default] => F6P [default] + Erythrose4P [default]
   catalyst: Transaldolase [default]
   modifier: GA3P [default]
   rate = v1 * s35 / (k1 + s35)
   with v1 = 1 substance, k1 = 0.13 substance
112. re54: G6P [default] => G1P [default]
   catalyst: Phosphogluco mutase [default]
   modifier: G6P [default]
   rate = v1 * s234 / (k1 + s234)
   with v1 = 1 substance, k1 = 0.045 substance
113. re55: Glycogen [default] => G1P [default] + Limit Dextrin [default]
   catalyst: Glycogen phosphorylase [default]
   modifier: Glycogen [default]
   rate = v1 * s198 / (k1 + s198)
   with v1 = 1 substance, k1 = 0.1 substance
114. re56: Limit Dextrin [default] => Unbranched alpha(1,4)polymer [default] + Glucose [default]
   catalyst: Alpha1,6-Glycosidase [default]
   modifier: Limit Dextrin [default]
   rate = v1 * s252 / (k1 + s252)
   with v1 = 1 substance, k1 = 0.08 substance
115. re57: Unbranched alpha(1,4)polymer [default] + ATP [default] => G1P [default] + ADP [default]
   catalyst: Glygogen Phosphorylase [default]
   modifier: Unbranched alpha(1,4)polymer [default]
   rate = v1 * s253 / (k1 + s253)
   with v1 = 1 substance, k1 = 0.1 substance
116. re80: Sucrose [default] + H2O [default] => Glucose [default] + Fructose [default]
   catalyst: Sucrase [default]
   modifier: Sucrose [default]
   rate = v1 * s284 / (k1 + s284)
   with v1 = 1 substance, k1 = 10 substance
117. re79: Fructose [default] + ATP [default] => F1P [default] + ADP [default]
   catalyst: Fructokinase [default]
   modifier: Fructose [default]
   rate = v1 * s286 / (k1 + s286)
   with v1 = 1 substance, k1 = 0.58 substance
118. re83: F1P [default] => DHAP [default] + Glyceraldehyde [default]
   catalyst: Aldolase [default]
   modifier: F1P [default]
   rate = v1 * s285 / (k1 + s285)
   with v1 = 1 substance, k1 = 1.7 substance
119. re84: Glyceraldehyde [default] + ATP [default] => GA3P [default] + ADP [default]
   catalyst: Triokinase [default]
   modifier: Glyceraldehyde [default]
   rate = v1 * s293 / (k1 + s293)
   with v1 = 1 substance, k1 = 0.31 substance
120. re87: Trehalose [default] + H2O [default] => Glucose [default]
   catalyst: Trehalase [default]
   modifier: Trehalose [default]
   rate = v1 * s297 / (k1 + s297)
   with v1 = 1 substance, k1 = 1.37 substance
121. re88: Galactose [default] + ATP [default] => Galactose1P [default] + ADP [default]
   catalysts: Galactokinase [default], Mg2+ [default]
   modifier: Galactose [default]
   rate = v1 * s306 / (k1 + s306)
   with v1 = 1 substance, k1 = 970 substance
122. re91: UDP-Glucose [default] => G1P [default]
   catalyst: UDP-galactose1phosphate uridylyl transferase [default]
   modifier: UDP-Glucose [default]
   rate = v1 * s335 / (k1 + s335)
   with v1 = 1 substance, k1 = 0.13 substance
123. re92: AcetoacetylCoA [mitochondria] + AcetylCoA [mitochondria] + H2O [mitochondria] => HMGCoA [mitochondria] + CoA-SH [mitochondria]
   catalyst: HMG-CoA Synthase [mitochondria]
   modifier: AcetoacetylCoA [mitochondria]
   rate = v1 * s321 / (k1 + s321)
   with v1 = 1 substance, k1 = 294 substance
124. re94: Acetoacetate [mitochondria] => Acetone [mitochondria] + CO2 [mitochondria]
   catalyst: Acetoacetate Decarboxylase [mitochondria]
   modifier: Acetoacetate [mitochondria]
   rate = v1 * s323 / (k1 + s323)
   with v1 = 1 substance, k1 = 1.28 substance
125. re95: Acetoacetate [mitochondria] + NADH [mitochondria] (s351) + H+ [mitochondria] <=> D-Beta-Hydroxybutyrate [mitochondria] + NAD+ [mitochondria]
   catalyst: D Betahydroxybutyrate dehydrogenase [mitochondria]
   modifier: Acetoacetate [mitochondria]
   rate = v1 * s323 / (k1 + s323)
   with v1 = 1 substance, k1 = 12.6 substance
126. re98: Acetoacetate [mitochondria] + S CoA [mitochondria] => AcetoacetylCoA [mitochondria] + Succinate [mitochondria]
   catalyst: Beta-KetoacylCoA dehydrogenase [mitochondria]
   modifier: Acetoacetate [mitochondria]
   rate = v1 * s323 / (k1 + s323)
   with v1 = 1 substance, k1 = 18.7 substance
127. re50: Glycogen Primer [default] => Glycogen [default]
   catalysts: Glycogen Synthase [default], Glycosyl transferase [default], Glycosyl-4,6-Transferase [default]
   modifier: Glycogen Primer [default]
   rate = v1 * s197 / (k1 + s197)
   with v1 = 1 substance, k1 = 0.08 substance
128. re52: Xylulose5P [default] + Erythrose4P [default] => F6P [default] + GA3P [default]
   catalyst: Transketolase [default]
   modifier: Xylulose5P [default]
   rate = v1 * s188 / (k1 + s188)
   with v1 = 1 substance, k1 = 0.19 substance
129. re51: Xylulose5P [default] + Ribose5P [default] => GA3P [default] + Sedoheptulase7P [default]
   catalyst: Transketolase [default]
   modifier: Xylulose5P [default]
   rate = v1 * s188 / (k1 + s188)
   with v1 = 1 substance, k1 = 0.19 substance
130. re16: Citrate [mitochondria] <=> cis-Aconitate [mitochondria] + H2O [mitochondria]
   catalyst: Aconitase [mitochondria]
   modifier: Citrate [mitochondria]
   rate = v1 * s2 / (k1 + s2)
   with v1 = 1 substance, k1 = 2900 substance
131. re17: cis-Aconitate [mitochondria] + H2O [mitochondria] <=> Isocitrate [mitochondria]
   catalyst: Aconitase [mitochondria]
   modifier: cis-Aconitate [mitochondria]
   rate = v1 * s4 / (k1 + s4)
   with v1 = 1 substance, k1 = 2900 substance
132. re113: C22 Ketoacyl-CoA [mitochondria] + CoA-SH [mitochondria] => C20Acyl-CoA [mitochondria]
   catalyst: Thiolase [mitochondria]
   modifier: C22 Ketoacyl-CoA [mitochondria]
   rate = v1 * s37 / (k1 + s37)
   with v1 = 1 substance, k1 = 16 substance
133. re116: C20 Ketoacyl-CoA [mitochondria] + CoA-SH [mitochondria] => C18Acyl-CoA [mitochondria]
   catalyst: Thiolase [mitochondria]
   modifier: C20 Ketoacyl-CoA [mitochondria]
   rate = v1 * s66 / (k1 + s66)
   with v1 = 1 substance, k1 = 16 substance
134. re120: C18 Ketoacyl-CoA [mitochondria] + CoA-SH [mitochondria] => C16Acyl-CoA [mitochondria]
   catalyst: Thiolase [mitochondria]
   modifier: C18 Ketoacyl-CoA [mitochondria]
   rate = v1 * s80 / (k1 + s80)
   with v1 = 1 substance, k1 = 16 substance
135. re123: C16 Ketoacyl-CoA [mitochondria] + CoA-SH [mitochondria] => C14Acyl-CoA [mitochondria]
   catalyst: Thiolase [mitochondria]
   modifier: C16 Ketoacyl-CoA [mitochondria]
   rate = v1 * s89 / (k1 + s89)
   with v1 = 1 substance, k1 = 16 substance
136. re128: C14 Ketoacyl-CoA [mitochondria] + CoA-SH [mitochondria] => C12Acyl-CoA [mitochondria]
   catalyst: Thiolase [mitochondria]
   modifier: C14 Ketoacyl-CoA [mitochondria]
   rate = v1 * s100 / (k1 + s100)
   with v1 = 1 substance, k1 = 34.5 substance
137. re131: C12 Ketoacyl-CoA [mitochondria] + CoA-SH [mitochondria] => C10Acyl-CoA [mitochondria]
   catalyst: Thiolase [mitochondria]
   modifier: C12 Ketoacyl-CoA [mitochondria]
   rate = v1 * s103 / (k1 + s103)
   with v1 = 1 substance, k1 = 16 substance
138. re135: C10 Ketoacyl-CoA [mitochondria] + CoA-SH [mitochondria] => C8Acyl-CoA [mitochondria]
   catalyst: Thiolase [mitochondria]
   modifier: C10 Ketoacyl-CoA [mitochondria]
   rate = v1 * s108 / (k1 + s108)
   with v1 = 1 substance, k1 = 16 substance
139. re138: C8 Ketoacyl-CoA [mitochondria] + CoA-SH [mitochondria] => C6Acyl-CoA [mitochondria]
   catalyst: Thiolase [mitochondria]
   modifier: C8 Ketoacyl-CoA [mitochondria]
   rate = v2 * s111 / (k2 + s111)
   with v1 = 1 substance, k1 = 16 substance, v2 = 1 substance, k2 = 16 substance
140. re144: C6 Ketoacyl-CoA [mitochondria] + CoA-SH [mitochondria] => C4Acyl-CoA [mitochondria]
   catalyst: Thiolase [mitochondria]
   modifier: C6 Ketoacyl-CoA [mitochondria]
   rate = v1 * s116 / (k1 + s116)
   with v1 = 1 substance, k1 = 16 substance
141. re97: A CoA [mitochondria] => AcetoacetylCoA [mitochondria] + CoA-SH [mitochondria]
   catalyst: Thiolase [mitochondria]
   modifier: A CoA [mitochondria]
   rate = v1 * s348 / (k1 + s348)
   with v1 = 1 substance, k1 = 16 substance
142. re96: AcetoacetylCoA [mitochondria] + CoA-SH [mitochondria] => A CoA [mitochondria]
   catalyst: Thiolase [mitochondria]
   modifier: AcetoacetylCoA [mitochondria]
   rate = v1 * s321 / (k1 + s321)
   with v1 = 1 substance, k1 = 100 substance
143. re147: C4 Ketoacyl-CoA [mitochondria] + CoA-SH [mitochondria] => A CoA [mitochondria]
   catalyst: Thiolase [mitochondria]
   modifier: C4 Ketoacyl-CoA [mitochondria]
   rate = v1 * s119 / (k1 + s119)
   with v1 = 1 substance, k1 = 16 substance
144. re110: C22Acyl-CoA [mitochondria] + FAD [mitochondria] => C22 2-trans-enoyl-CoA [mitochondria] + FADH2 [mitochondria]
   catalyst: Acyl-CoA dehydrogenase [mitochondria]
   modifier: C22Acyl-CoA [mitochondria]
   rate = v1 * s15 / (k1 + s15)
   with v1 = 1 substance, k1 = 3 substance
145. re117: C20Acyl-CoA [mitochondria] + FAD [mitochondria] => C20 2-trans-enoyl-CoA [mitochondria] + FADH2 [mitochondria]
   catalyst: Acyl-CoA dehydrogenase [mitochondria]
   modifier: C20Acyl-CoA [mitochondria]
   rate = v1 * s42 / (k1 + s42)
   with v1 = 1 substance, k1 = 3 substance
146. re125: C18Acyl-CoA [mitochondria] + FAD [mitochondria] => C18 2-trans-enoyl-CoA [mitochondria] + FADH2 [mitochondria]
   catalyst: Acyl-CoA dehydrogenase [mitochondria]
   modifier: C18Acyl-CoA [mitochondria]
   rate = v1 * s65 / (k1 + s65)
   with v1 = 1 substance, k1 = 3 substance
147. re124: C16Acyl-CoA [mitochondria] + FAD [mitochondria] => C16 2-trans-enoyl-CoA [mitochondria] + FADH2 [mitochondria]
   catalyst: Acyl-CoA dehydrogenase [mitochondria]
   modifier: C16Acyl-CoA [mitochondria]
   rate = v1 * s83 / (k1 + s83)
   with v1 = 1 substance, k1 = 3 substance
148. re141: C14Acyl-CoA [mitochondria] + FAD [mitochondria] => C14 2-trans-enoyl-CoA [mitochondria] + FADH2 [mitochondria]
   catalyst: Acyl-CoA dehydrogenase [mitochondria]
   modifier: C14Acyl-CoA [mitochondria]
   rate = v1 * s84 / (k1 + s84)
   with v1 = 1 substance, k1 = 3 substance
149. re132: C12Acyl-CoA [mitochondria] + FAD [mitochondria] => C12 2-trans-enoyl-CoA [mitochondria] + FADH2 [mitochondria]
   catalyst: Acyl-CoA dehydrogenase [mitochondria]
   modifier: C12Acyl-CoA [mitochondria]
   rate = v1 * s101 / (k1 + s101)
   with v1 = 1 substance, k1 = 3 substance
150. re140: C10Acyl-CoA [mitochondria] + FAD [mitochondria] => C10 2-trans-enoyl-CoA [mitochondria] + FADH2 [mitochondria]
   catalyst: Acyl-CoA dehydrogenase [mitochondria]
   modifier: C10Acyl-CoA [mitochondria]
   rate = v1 * s102 / (k1 + s102)
   with v1 = 1 substance, k1 = 3 substance
151. re139: C8Acyl-CoA [mitochondria] + FAD [mitochondria] => C8 2-trans-enoyl-CoA [mitochondria] + FADH2 [mitochondria]
   catalyst: Acyl-CoA dehydrogenase [mitochondria]
   modifier: C8Acyl-CoA [mitochondria]
   rate = v1 * s109 / (k1 + s109)
   with v1 = 1 substance, k1 = 3 substance
152. re149: C6Acyl-CoA [mitochondria] + FAD [mitochondria] => C6 2-trans-enoyl-CoA [mitochondria] + FADH2 [mitochondria]
   catalyst: Acyl-CoA dehydrogenase [mitochondria]
   modifier: C6Acyl-CoA [mitochondria]
   rate = v1 * s110 / (k1 + s110)
   with v1 = 1 substance, k1 = 3 substance
153. re148: C4Acyl-CoA [mitochondria] + FAD [mitochondria] => C4 2-trans-enoyl-CoA [mitochondria] + FADH2 [mitochondria]
   catalyst: Acyl-CoA dehydrogenase [mitochondria]
   modifier: C4Acyl-CoA [mitochondria]
   rate = v1 * s117 / (k1 + s117)
   with v1 = 1 substance, k1 = 3 substance
154. re111: C22 2-trans-enoyl-CoA [mitochondria] + H2O [mitochondria] => C22 L-3-hydroxyacyl-CoA [mitochondria]
   catalyst: Enoyl-CoA hydratase [mitochondria]
   modifier: C22 2-trans-enoyl-CoA [mitochondria]
   rate = v1 * s19 / (k1 + s19)
   with v1 = 1 substance, k1 = 100 substance
155. re114: C20 2-trans-enoyl-CoA [mitochondria] + H2O [mitochondria] => C20 L-3-hydroxyacyl-CoA [mitochondria]
   catalyst: Enoyl-CoA hydratase [mitochondria]
   modifier: C20 2-trans-enoyl-CoA [mitochondria]
   rate = v1 * s69 / (k1 + s69)
   with v1 = 1 substance, k1 = 100 substance
156. re118: C18 2-trans-enoyl-CoA [mitochondria] + H2O [mitochondria] => C18 L-3-hydroxyacyl-CoA [mitochondria]
   catalyst: Enoyl-CoA hydratase [mitochondria]
   modifier: C18 2-trans-enoyl-CoA [mitochondria]
   rate = v1 * s70 / (k1 + s70)
   with v1 = 1 substance, k1 = 100 substance
157. re121: C16 2-trans-enoyl-CoA [mitochondria] + H2O [mitochondria] => C16 L-3-hydroxyacyl-CoA [mitochondria]
   catalyst: Enoyl-CoA hydratase [mitochondria]
   modifier: C16 2-trans-enoyl-CoA [mitochondria]
   rate = v1 * s97 / (k1 + s97)
   with v1 = 1 substance, k1 = 100 substance
158. re126: C14 2-trans-enoyl-CoA [mitochondria] + H2O [mitochondria] => C14 L-3-hydroxyacyl-CoA [mitochondria]
   catalyst: Enoyl-CoA hydratase [mitochondria]
   modifier: C14 2-trans-enoyl-CoA [mitochondria]
   rate = v1 * s98 / (k1 + s98)
   with v1 = 1 substance, k1 = 100 substance
159. re129: C12 2-trans-enoyl-CoA [mitochondria] + H2O [mitochondria] => C12 L-3-hydroxyacyl-CoA [mitochondria]
   catalyst: Enoyl-CoA hydratase [mitochondria]
   modifier: C12 2-trans-enoyl-CoA [mitochondria]
   rate = v1 * s105 / (k1 + s105)
   with v1 = 1 substance, k1 = 100 substance
160. re133: C10 2-trans-enoyl-CoA [mitochondria] + H2O [mitochondria] => C10 L-3-hydroxyacyl-CoA [mitochondria]
   catalyst: Enoyl-CoA hydratase [mitochondria]
   modifier: C10 2-trans-enoyl-CoA [mitochondria]
   rate = v1 * s106 / (k1 + s106)
   with v1 = 1 substance, k1 = 100 substance
161. re136: C8 2-trans-enoyl-CoA [mitochondria] + H2O [mitochondria] => C8 L-3-hydroxyacyl-CoA [mitochondria]
   catalyst: Enoyl-CoA hydratase [mitochondria]
   modifier: C8 2-trans-enoyl-CoA [mitochondria]
   rate = v1 * s113 / (k1 + s113)
   with v1 = 1 substance, k1 = 100 substance
162. re142: C6 2-trans-enoyl-CoA [mitochondria] + H2O [mitochondria] => C6 L-3-hydroxyacyl-CoA [mitochondria]
   catalyst: Enoyl-CoA hydratase [mitochondria]
   modifier: C6 2-trans-enoyl-CoA [mitochondria]
   rate = v1 * s114 / (k1 + s114)
   with v1 = 1 substance, k1 = 100 substance
163. re145: C4 2-trans-enoyl-CoA [mitochondria] + H2O [mitochondria] => C4 L-3-hydroxyacyl-CoA [mitochondria]
   catalyst: Enoyl-CoA hydratase [mitochondria]
   modifier: C4 2-trans-enoyl-CoA [mitochondria]
   rate = v1 * s121 / (k1 + s121)
   with v1 = 1 substance, k1 = 100 substance
164. re112: C22 L-3-hydroxyacyl-CoA [mitochondria] + NAD+ [mitochondria] => C22 Ketoacyl-CoA [mitochondria] + NADH [mitochondria] (s351) + H+ [mitochondria]
   catalyst: Beta-hydroxyacyl-CoA dehydrogenase [mitochondria]
   modifier: C22 L-3-hydroxyacyl-CoA [mitochondria]
   rate = v1 * s22 / (k1 + s22)
   with v1 = 1 substance, k1 = 34.5 substance
165. re115: C20 L-3-hydroxyacyl-CoA [mitochondria] + NAD+ [mitochondria] => C20 Ketoacyl-CoA [mitochondria] + NADH [mitochondria] (s351) + H+ [mitochondria]
   catalyst: Beta-hydroxyacyl-CoA dehydrogenase [mitochondria]
   modifier: C20 L-3-hydroxyacyl-CoA [mitochondria]
   rate = v1 * s68 / (k1 + s68)
   with v1 = 1 substance, k1 = 34.5 substance
166. re119: C18 L-3-hydroxyacyl-CoA [mitochondria] + NAD+ [mitochondria] => C18 Ketoacyl-CoA [mitochondria] + NADH [mitochondria] (s351) + H+ [mitochondria]
   catalyst: Beta-hydroxyacyl-CoA dehydrogenase [mitochondria]
   modifier: C18 L-3-hydroxyacyl-CoA [mitochondria]
   rate = v1 * s72 / (k1 + s72)
   with v1 = 1 substance, k1 = 34.5 substance
167. re122: C16 L-3-hydroxyacyl-CoA [mitochondria] + NAD+ [mitochondria] => C16 Ketoacyl-CoA [mitochondria] + NADH [mitochondria] (s351) + H+ [mitochondria]
   catalyst: Beta-hydroxyacyl-CoA dehydrogenase [mitochondria]
   modifier: C16 L-3-hydroxyacyl-CoA [mitochondria]
   rate = v1 * s96 / (k1 + s96)
   with v1 = 1 substance, k1 = 34.5 substance
168. re127: C14 L-3-hydroxyacyl-CoA [mitochondria] + NAD+ [mitochondria] => C14 Ketoacyl-CoA [mitochondria] + NADH [mitochondria] (s351) + H+ [mitochondria]
   catalyst: Beta-hydroxyacyl-CoA dehydrogenase [mitochondria]
   modifier: C14 L-3-hydroxyacyl-CoA [mitochondria]
   rate = v1 * s99 / (k1 + s99)
   with v1 = 1 substance, k1 = 34.5 substance
169. re130: C12 L-3-hydroxyacyl-CoA [mitochondria] + NAD+ [mitochondria] => C12 Ketoacyl-CoA [mitochondria] + NADH [mitochondria] (s351) + H+ [mitochondria]
   catalyst: Beta-hydroxyacyl-CoA dehydrogenase [mitochondria]
   modifier: C12 L-3-hydroxyacyl-CoA [mitochondria]
   rate = v1 * s104 / (k1 + s104)
   with v1 = 1 substance, k1 = 34.5 substance
170. re134: C10 L-3-hydroxyacyl-CoA [mitochondria] + NAD+ [mitochondria] => C10 Ketoacyl-CoA [mitochondria] + NADH [mitochondria] (s351) + H+ [mitochondria]
   catalyst: Beta-hydroxyacyl-CoA dehydrogenase [mitochondria]
   modifier: C10 L-3-hydroxyacyl-CoA [mitochondria]
   rate = v1 * s107 / (k1 + s107)
   with v1 = 1 substance, k1 = 34.5 substance
171. re137: C8 L-3-hydroxyacyl-CoA [mitochondria] + NAD+ [mitochondria] => C8 Ketoacyl-CoA [mitochondria] + NADH [mitochondria] (s351) + H+ [mitochondria]
   catalyst: Beta-hydroxyacyl-CoA dehydrogenase [mitochondria]
   modifier: C8 L-3-hydroxyacyl-CoA [mitochondria]
   rate = v1 * s112 / (k1 + s112)
   with v1 = 1 substance, k1 = 34.5 substance
172. re143: C6 L-3-hydroxyacyl-CoA [mitochondria] + NAD+ [mitochondria] => C6 Ketoacyl-CoA [mitochondria] + NADH [mitochondria] (s351) + H+ [mitochondria]
   catalyst: Beta-hydroxyacyl-CoA dehydrogenase [mitochondria]
   modifier: C6 L-3-hydroxyacyl-CoA [mitochondria]
   rate = v1 * s115 / (k1 + s115)
   with v1 = 1 substance, k1 = 34.5 substance
173. re146: C4 L-3-hydroxyacyl-CoA [mitochondria] + NAD+ [mitochondria] => C4 Ketoacyl-CoA [mitochondria] + NADH [mitochondria] (s351) + H+ [mitochondria]
   catalyst: Beta-hydroxyacyl-CoA dehydrogenase [mitochondria]
   modifier: C4 L-3-hydroxyacyl-CoA [mitochondria]
   rate = v1 * s120 / (k1 + s120)
   with v1 = 1 substance, k1 = 34.5 substance
174. re175: Creatine phosphate [mitochondria] + ATP [mitochondria] => Creatine [mit_outer_membrane]
   catalyst: Creatine Kinase [IMS]
   modifier: Creatine phosphate [mitochondria]
   rate = v1 * s124 / (k1 + s124)
   with v1 = 1 substance, k1 = 1.16 substance
175. re182: Creatine [mit_outer_membrane] => Creatine phosphate [mitochondria] + AMP [mitochondria]
   modifier: Creatine [mit_outer_membrane]
   rate = v1 * s123 / (k1 + s123)
   with v1 = 1 substance, k1 = 9.6 substance